MNXR120224: reaction in the MetaNetX namespace

Reaction: S-adenosyl-L-homocysteine (MNXM1102167) + methyl-O-4-beta-D-glucuronosyl-(1->4)-alpha-D-galacturonosyl-(1->4)-beta-D-glucuronosyl-(1->4)-alpha-D-glucosyl-(C55 omega-saturated dolichyl phosphate) (MNXM147526) + H(+) (MNXM1) = S-adenosyl-L-methionine (MNXM1363767) + beta-D-glucuronosyl-(1->4)-alpha-D-galacturonosyl-(1->4)-beta-D-glucuronosyl-(1->4)-alpha-D-glucosyl-(C55 omega-saturated dolichyl phosphate) (MNXM148104)
Mass and charge balanced.
Compounds:
- S-adenosyl-L-homocysteine (MNXM1102167; chebi:57856), C14H20N6O5S, charge 0, SMILES NC1=NC=NC2=C1N=CN2[C@@H]1O[C@H](CSCC[C@H]([NH3+])C(=O)[O-])[C@@H](O)[C@H]1O
- methyl-O-4-beta-D-glucuronosyl-(1->4)-alpha-D-galacturonosyl-(1->4)-beta-D-glucuronosyl-(1->4)-alpha-D-glucosyl-(C55 omega-saturated dolichyl phosphate) (MNXM147526; metacycM:CPD-17889), C80H127O27P, charge -4, SMILES CO[C@H]1[C@H](O)[C@@H](O)[C@H](O[C@@H]2[C@H](O)[C@@H](O)[C@@H](O[C@H]3[C@H](O)[C@@H](O)[C@H](O[C@H]4[C@H](O)[C@@H](O)[C@@H](OP(=O)([O-])OCCC(C)CC/C=C(/C)CC/C=C(/C)CC/C=C(/C)CC/C=C(/C)CC/C=C(/C)CC/C=C(/C)CC/C=C(/C)CC/C=C(\C)CC/C=C(\C)CCCC(C)C)O[C@@H]4CO)O[C@@H]3C(=O)[O-])O[C@@H]2C(=O)[O-])O[C@@H]1C(=O)[O-]
- H(+) (MNXM1; mnx:PROTON), H, charge 1, SMILES [H+]
- S-adenosyl-L-methionine (MNXM1363767; chebi:59789), C15H23N6O5S, charge 1, SMILES C[S+](CC[C@H]([NH3+])C(=O)[O-])C[C@H]1O[C@@H](N2C=NC3=C2N=CN=C3N)[C@H](O)[C@@H]1O
- beta-D-glucuronosyl-(1->4)-alpha-D-galacturonosyl-(1->4)-beta-D-glucuronosyl-(1->4)-alpha-D-glucosyl-(C55 omega-saturated dolichyl phosphate) (MNXM148104; metacycM:CPD-17890), C79H125O27P, charge -4, SMILES C/C(=C/CC/C(C)=C\CC/C(C)=C\CC/C(C)=C\CCC(C)CCOP(=O)([O-])O[C@H]1O[C@H](CO)[C@@H](O[C@@H]2O[C@H](C(=O)[O-])[C@@H](O[C@H]3O[C@H](C(=O)[O-])[C@H](O[C@@H]4O[C@H](C(=O)[O-])[C@@H](O)[C@H](O)[C@H]4O)[C@H](O)[C@H]3O)[C@H](O)[C@H]2O)[C@H](O)[C@H]1O)CC/C=C(/C)CC/C=C(/C)CC/C=C(/C)CC/C=C(\C)CC/C=C(\C)CCCC(C)C
EC numbers: 2.1.1

The same reaction in each source database:
- MetaCyc RXN-16596: S-adenosyl-L-methionine + beta-D-glucuronosyl-(1->4)-alpha-D-galacturonosyl-(1->4)-beta-D-glucuronosyl-(1->4)-alpha-D-glucosyl-(C55 omega-saturated dolichyl phosphate) => S-adenosyl-L-homocysteine + methyl-O-4-beta-D-glucuronosyl-(1->4)-alpha-D-galacturonosyl-(1->4)-beta-D-glucuronosyl-(1->4)-alpha-D-glucosyl-(C55 omega-saturated dolichyl phosphate) + H+
- ModelSEED rxn46368: S-Adenosyl-L-methionine + beta-D-GlcA-(1->4)-alpha-D-GalA-(1->4)-beta-D-GlcA-(1->4)-beta-D-Glc-DolP = S-Adenosyl-homocysteine + H+ + methyl-O-4-beta-D-GlcA-(1->4)-alpha-D-GalA-(1->4)-beta-D-GlcA-(1->4)-beta-D-Glc-DolP
